Schematic activation of extracellular-signal-regulated kinase 1/2.In response to extracellular stimuli, a kinase cascade is activated which leads to ultimate activation of ERK1/2
The role of mitogen-activated protein kinase–extracellular receptor kinase pathway in female fertility outcomes: a focus on pituitary gonadotropins regulation. Samira Kahnamouyi, et al. Ther Adv Endocrinol Metab. 2018 Jul;9(7):209-215. PMC6022971, F1

Schematic activation of extracellular-signal-regulated kinase 1/2.In response to extracellular stimuli, a kinase cascade is activated which leads to ultimate activation of ERK1/2. These central proteins can phosphorylate intracytoplasmic or nuclear substrates, mediating distinct cellular events.ERK 1/2, extracellular-signal-regulated kinase 1/2; Gα, G alpha subunit; GDP, guanosine diphosphate; GPCR, G-protein-coupled receptor; RTK, receptor tyrosine kinase; MAPK, mitogen-activated protein kinase; SOS, Son of Sevenless; Grb2, growth factor receptor-bound protein 2; MEK 1/2, MAPK/ERK kinase 1/2.
